iEC1364_W: Folate Metabolism
Organism: Escherichia coli W
9 reactions and 10 genes.
The model file names no subsystems; reactions are grouped by the subsystem or pathway that their identifiers have in BiGG, VMH, KEGG or MetaCyc, so a group may be only a fragment of its pathway.

1. Glycolaldehyde dehydrogenase, EC 1.2.1.21
   Glycolaldehyde + H2O + NAD+ => Glycolate + 2 H+ + NADH  (cytosol)
   Genes: aldA

2. Aminomethyltransferase, EC 2.1.2.10
   5-Formyltetrahydrofolate + H+ => H2O + 5,10-Methenyltetrahydrofolate  (cytosol)
   Genes: ygfA

3. Methenyltetrahydrofolate cyclohydrolase, EC 3.5.4.9, 1.5.1.15
   H2O + 5,10-Methenyltetrahydrofolate <=> 10-Formyltetrahydrofolate + H+  (cytosol)
   Genes: folD

4. Formyltetrahydrofolate deformylase, EC 3.5.1.10
   10-Formyltetrahydrofolate + H2O => Formate + H+ + 5,6,7,8-Tetrahydrofolate  (cytosol)
   Genes: purU

5. Formate-tetrahydrofolate ligase, EC 6.3.4.3
   ATP + Formate + 5,6,7,8-Tetrahydrofolate => 10-Formyltetrahydrofolate + ADP + Phosphate  (cytosol)

6. Glycine Cleavage System, EC 1.4.4.2, 1.8.1.4, 2.1.2.10
   Glycine + NAD+ + 5,6,7,8-Tetrahydrofolate => CO2 + 5,10-Methylenetetrahydrofolate + NADH + Ammonium  (cytosol)
   Genes: gcvH and gcvP and gcvT and lpd

7. Methylenetetrahydrofolate dehydrogenase (NADP), EC 1.5.1.5
   5,10-Methylenetetrahydrofolate + NADP+ <=> 5,10-Methenyltetrahydrofolate + NADPH  (cytosol)
   Genes: folD

8. Tetrahydrofolate aminomethyltransferase, EC 2.1.2.10
   H2O + 5,10-Methenyltetrahydrofolate => 5-Formyltetrahydrofolate + H+  (cytosol)
   Genes: glyA

9. 5,10-methylenetetrahydrofolate reductase (NADH), EC 1.5.1.20
   2 H+ + 5,10-Methylenetetrahydrofolate + NADH => 5-Methyltetrahydrofolate + NAD+  (cytosol)
   Genes: metF